Curated chemical-gene interactions, Comparative Toxicogenomics Database
Organism: Canis lupus familiaris

Effects on cell and tissue processes:
- the compound results in decreased regulation of blood pressure, in Aorta (PMID 3342495, 3891613)
- the compound results in decreased regulation of blood pressure, in Arteries (PMID 1704980)
- the compound results in increased regulation of heart rate, in Heart (PMID 3342495, 3891613)
- the compound affects regulation of membrane potential, in Heart, Purkinje Fibers, Cells, Cultured (PMID 1698129)
- the compound inhibits the reaction [Cesium affects regulation of membrane potential], in Heart, Purkinje Fibers, Cells, Cultured (PMID 1698129)
- the compound inhibits the reaction [Quinidine affects regulation of membrane potential], in Heart, Purkinje Fibers, Cells, Cultured (PMID 1698129)
- the compound inhibits the reaction [sematilide affects regulation of membrane potential], in Heart, Purkinje Fibers, Cells, Cultured (PMID 1698129)
- Glyburide inhibits the reaction [the compound results in increased vasodilation], in Heart (PMID 7634466)
- the compound promotes the reaction [[denopamine binds to and results in increased activity of ADRB1 protein] which results in increased vasodilation], in Coronary Vessels (PMID 8764276)
- the compound results in increased vasodilation, in Coronary Vessels (PMID 12427424, 1704980, 3342495)
- the compound results in increased vasodilation, in Heart (PMID 7634466)
- Verapamil inhibits the reaction [the compound results in increased vasodilation], in Coronary Vessels (PMID 12427424)

Compound: Pinacidil (MeSH D020110)
